N-acetylneuraminate degradation in Bos taurus (Bovine)

Class: Amino-sugar metabolism

Member: N-acetylglucosamine-6-phosphate deacetylase, gene AMDHD2, UniProt A7MBC0, EC 3.5.1.25
  N-acetyl-D-glucosamine 6-phosphate + H2O = D-glucosamine 6-phosphate + acetate [RHEA:22936]
  Cofactors: a divalent metal cation
  Evidence for the pathway: by similarity
Member: N-acetyl-D-glucosamine kinase, gene NAGK, UniProt Q3SZM9, EC 2.7.1.59, 2.7.1.-, 2.7.1.60
  N-acetyl-D-glucosamine + ATP => N-acetyl-D-glucosamine 6-phosphate + ADP + H(+) [RHEA:17417]
  aldehydo-N-acetyl-D-mannosamine + ATP => aldehydo-N-acetyl-D-mannosamine 6-phosphate + ADP + H(+) [RHEA:25253]
  N-acetyl-D-muramoyl-L-alanyl-D-isoglutamine + ATP => 6-O-phospho-N-acetyl-D-muramoyl-L-alanyl-D-isoglutamine + ADP + H(+) [RHEA:75935]
  Function: Converts endogenous N-acetylglucosamine (GlcNAc), a major component of complex carbohydrates, from lysosomal degradation or nutritional sources into GlcNAc 6-phosphate (By similarity). Also has N-acetylmannosamine (ManNAc) kinase activity (By similarity). Involved in the N-glycolylneuraminic acid (Neu5Gc) degradation pathway (By similarity). Also involved in innate immunity by promoting detection of bacterial peptidoglycan by NOD2: acts by catalyzing phosphorylation of muramyl dipeptide (MDP), a fragment of bacterial peptidoglycan, to generate 6-O-phospho-muramyl dipeptide, which acts as a direct ligand for NOD2 (By similarity).
  Evidence for the pathway: by similarity
Member: N-acetylneuraminate lyase, gene NPL, UniProt Q29RY9, EC 4.1.3.3
  aceneuramate = aldehydo-N-acetyl-D-mannosamine + pyruvate [RHEA:23296]
  Location: Cytoplasm
  Function: Catalyzes the cleavage of N-acetylneuraminic acid (sialic acid) to form pyruvate and N-acetylmannosamine via a Schiff base intermediate. It prevents sialic acids from being recycled and returning to the cell surface. Involved in the N-glycolylneuraminic acid (Neu5Gc) degradation pathway.
  Evidence for the pathway: by similarity
Member: N-acylglucosamine 2-epimerase, gene RENBP, UniProt Q2KIS1, EC 5.1.3.8
  an N-acyl-D-glucosamine <=> an N-acyl-D-mannosamine [RHEA:19033]
  Evidence for the pathway: by similarity
